*Glutathione Metabolism in an unnamed organism
Subsystem of  (BioModels MODEL2408040003), a genome-scale metabolic model of an unnamed organism. It holds 2 reactions and 2 genes.

1. 5-Oxoproline amidohydrolase (ATP-hydrolysing), EC 3.5.2.9
   ATP + 2 H2O + 5_Oxoproline => ADP + Phosphate + H + L_Glutamate  (cytosol)
   Genes: LdBPK_181050

2. glutathione synthase, EC 6.3.2.3
   ATP + gamma L Glutamyl L cysteine + Glycine => ADP + Phosphate + H + Reduced_glutathione  (cytosol)
   Genes: LdBPK_140970

Genes: LdBPK_181050, LdBPK_140970